A drug

Properties:
* Formula: C30H29ClN6O3. C4H4O4
* Exact mass: 672.2099
* Mol weight: 673.11

Efficacy:
* Antineoplastic, Receptor tyrosine kinase inhibitor

Diseases:
* Breast cancer (HER2 positive)

Targets:
* EGFR
* ERBB2* (HER2, CD340) [HSA_VAR:2064v1 2064v3]
* ERBB4 (HER4)

Pathways of the targets:
* EGFR tyrosine kinase inhibitor resistance (hsa01521)
* ErbB signaling pathway (hsa04012)
* Pathways in cancer (hsa05200)
* Breast cancer (hsa05224)

Networks:
* Breast cancer (nt06270)

Metabolism:
* Enzyme: CYP3A4; FMO

Class:
* Antineoplastic
* DG01918  Tyrosine kinase inhibitor
* DG01917  Receptor tyrosine kinase inhibitor
* DG03158  HER2 inhibitor
* Metabolizing enzyme substrate
* DG01633  CYP3A/CYP3A4 substrate
* DG02913  CYP3A4 substrate
* DG03306  FMO substrate

The drug described above: Neratinib maleate
KEGG drug D10898
Also called: Nerlynx (TN)

Classification:
* Anatomical Therapeutic Chemical (ATC) classification > L ANTINEOPLASTIC AND IMMUNOMODULATING AGENTS > L01 ANTINEOPLASTIC AGENTS > L01E PROTEIN KINASE INHIBITORS > L01EH Human epidermal growth factor receptor 2 (HER2) tyrosine kinase inhibitors > L01EH02 Neratinib
* USP drug classification > Antineoplastics > Molecular Target Inhibitors > Multitargeted Kinase Inhibitors > Neratinib
* Drug groups > Antineoplastic > DG01918  Tyrosine kinase inhibitor > DG01917  Receptor tyrosine kinase inhibitor > DG03158  HER2 inhibitor > DG02303  Neratinib
* Drug groups > Metabolizing enzyme substrate > DG01633  CYP3A/CYP3A4 substrate > DG02913  CYP3A4 substrate > DG02303  Neratinib
* Drug groups > Metabolizing enzyme substrate > DG03306  FMO substrate > DG02303  Neratinib
* Target-based classification of drugs > Protein kinases > Receptor tyrosine kinases (RTK) > EGFR family > EGFR
* Target-based classification of drugs > Protein kinases > Receptor tyrosine kinases (RTK) > EGFR family > ERBB2* (HER2, CD340) [HSA_VAR:2064v1 2064v3]
* Target-based classification of drugs > Protein kinases > Receptor tyrosine kinases (RTK) > EGFR family > ERBB4 (HER4)
* New drug approvals in the USA [br08319.html] > New molecular entities and new therapeutic biological products
* New drug approvals in Europe [br08329.html] > European public assessment reports (EPAR) authorised medicine
* New drug approvals in the USA, Europe and Japan [br08328.html] > Approval dates by FDA, EMA and PMDA
* Drug metabolizing enzymes and transporters [br08309.html] > Drug metabolizing enzymes
* Pharmacogenomic biomarkers [br08341.html] > Somatic variations in targeted cancer therapies

Comment:
* ATC code: L01EH02
* Chemical structure group: DG02303
* Product (DG02303): D10898<US>

Cross-references:
* CAS: 915942-22-2
* PubChem: 340650302
